Published model iMO1056: Threonine and Lysine Metabolism
Organism: Pseudomonas aeruginosa PAO1
14 reactions and 20 genes.
The model file names no subsystems; reactions are grouped by the subsystem or pathway that their identifiers have in BiGG, VMH, KEGG or MetaCyc, so a group may be only a fragment of its pathway.

1. aspartate kinase (ASPK), EC 2.7.2.4
   L-Aspartate + ATP <-> 4-Phospho-L-aspartate + ADP  (cytosol)
   Genes: lysC [PA0904]

2. aspartate-semialdehyde dehydrogenase (ASAD), EC 1.2.1.11
   L-Aspartate 4-semialdehyde + NADP+ + Phosphate <-> 4-Phospho-L-aspartate + H+ + NADPH  (cytosol)
   Genes: PA3116 or asd [PA3117]

3. homoserine dehydrogenase (NADPH) (HSDy), EC 1.1.1.3
   L-Homoserine + NADP+ <-> L-Aspartate 4-semialdehyde + H+ + NADPH  (cytosol)
   Genes: hom [PA3736]

4. dihydrodipicolinate synthase (DHDPS)
   L-Aspartate 4-semialdehyde + Pyruvate -> 2,3-Dihydrodipicolinate + 2 H2O + H+  (cytosol)
   Genes: (PA4188 or PA1254 or PA0223) or dapA [PA1010]

5. dihydrodipicolinate reductase (NADPH) (DHDPRy), EC 1.3.1.26
   2,3-Dihydrodipicolinate + H+ + NADPH -> NADP+ + 2,3,4,5-Tetrahydrodipicolinate  (cytosol)
   Genes: dapB [PA4759]

6. tetrahydropicolinate succinylase (THDPS), EC 2.3.1.117
   H2O + Succinyl-CoA + 2,3,4,5-Tetrahydrodipicolinate -> CoA + N-Succinyl-2-L-amino-6-oxoheptanedioate  (cytosol)
   Genes: dapD [PA3666]

7. succinyldiaminopimelate transaminase (SDPTA), EC 2.6.1.17
   2-Oxoglutarate + N-Succinyl-LL-2,6-diaminoheptanedioate <-> L-Glutamate + N-Succinyl-2-L-amino-6-oxoheptanedioate  (cytosol)
   Genes: PA3659

8. homoserine kinase (HSK), EC 2.7.1.39
   ATP + L-Homoserine -> ADP + H+ + O-Phospho-L-homoserine  (cytosol)
   Genes: thrB [PA5495] or thrH [PA1757]

9. threonine synthase (THRS), EC 4.2.3.1
   H2O + O-Phospho-L-homoserine -> Phosphate + L-Threonine  (cytosol)
   Genes: thrC [PA3735]

10. threonine aldolase (THRA), EC 4.1.2.48, 4.1.2.5
   L-Threonine <-> Acetaldehyde + Glycine  (cytosol)
   Genes: ltaA [PA5413] or PA0902

11. succinyl-diaminopimelate desuccinylase (SDPDS), EC 3.5.1.18
   H2O + N-Succinyl-LL-2,6-diaminoheptanedioate -> LL-2,6-Diaminoheptanedioate + Succinate  (cytosol)
   Genes: dapE [PA1162]

12. diaminopimelate epimerase (DAPE), EC 5.1.1.7
   LL-2,6-Diaminoheptanedioate <-> meso-2,6-Diaminoheptanedioate  (cytosol)
   Genes: dapF [PA5278]

13. diaminopimelate decarboxylase (DAPDC), EC 4.1.1.20
   meso-2,6-Diaminoheptanedioate + H+ -> CO2 + L-Lysine  (cytosol)
   Genes: lysA [PA5277]

14. lysine decarboxylase (LYSDC), EC 4.1.1.18
   H+ + L-Lysine -> 1,5-Diaminopentane + CO2  (cytosol)
   Genes: ldcA [PA1818]